Transcription factor: SP4 (Sp4 transcription factor)
Organism: Homo sapiens
Source: CollecTRI
Content: signed transcription factor to target gene interactions collected from curated and text-mined resources

Activated targets (14):
- KDR (kinase insert domain receptor): DoRothEA-A, ExTRI, HTRI, TRRUST; PMID 16574784, 16678129
- CCND1 (cyclin D1): ExTRI, NTNU curated, TRRUST; PMID 20435036, 22334592
- ABCA2 (ATP binding cassette subfamily A member 2): ExTRI, NTNU curated; PMID 12560508
- TRPV1 (transient receptor potential cation channel subfamily V member 1): ExTRI, NTNU curated; PMID 21645329
- ERBB2 (erb-b2 receptor tyrosine kinase 2): TRRUST; PMID 22553354
- ASS1 (argininosuccinate synthase 1): TRRUST; PMID 19934275
- NFKB1 (nuclear factor kappa B subunit 1): TRRUST; PMID 20538607
- CDKN1A (cyclin dependent kinase inhibitor 1A): ExTRI, NTNU curated; PMID 15345676, 19584258
- RELA (RELA proto-oncogene, NF-kB subunit): TRRUST; PMID 20538607
- MAOB (monoamine oxidase B): ExTRI, NTNU curated, SIGNOR, TRRUST; PMID 11259630, 15279563
- YY1 (YY1 transcription factor): TRRUST; PMID 22553354
- FOLR1 (folate receptor alpha): ExTRI, NTNU curated; PMID 17192405
- VEGFA (vascular endothelial growth factor A): ExTRI, NTNU curated; PMID 15883203, 20435036
- RHO (rhodopsin): SIGNOR; PMID 15781457

Targets with no sign in the literature, counted as activated by default (35):
- ADH5 (alcohol dehydrogenase 5 (class III), chi polypeptide): ExTRI; PMID 9867805
- ALDH7A1 (aldehyde dehydrogenase 7 family member A1): ExTRI; PMID 11438531, 11943774, 15781457
- ATP1A1 (ATPase Na+/K+ transporting subunit alpha 1): ExTRI; PMID 24219545
- ATP1A3 (ATPase Na+/K+ transporting subunit alpha 3): ExTRI; PMID 24219545
- ATP1B1 (ATPase Na+/K+ transporting subunit beta 1): ExTRI; PMID 24219545
- BCL2 (BCL2 apoptosis regulator): ExTRI; PMID 20435036
- BIRC5 (baculoviral IAP repeat containing 5): TRRUST; PMID 22334592
- CDC25A (cell division cycle 25A): ExTRI, NTNU curated; PMID 19621387
- CPOX (coproporphyrinogen oxidase): ExTRI; PMID 24032355
- CREBBP (CREB binding lysine acetyltransferase): ExTRI; PMID 20096088
- CTSB (cathepsin B): ExTRI; PMID 10701774
- CYP46A1 (cytochrome P450 family 46 subfamily A member 1): ExTRI; PMID 18445135
- EGFR (epidermal growth factor receptor): ExTRI; PMID 20435036
- ESR1 (estrogen receptor 1): ExTRI; PMID 18006846
- FGFR3 (fibroblast growth factor receptor 3): TRRUST; PMID 22334592
- FLT1 (fms related receptor tyrosine kinase 1): ExTRI; PMID 17409437
- GRIA1 (glutamate ionotropic receptor AMPA type subunit 1): ExTRI; PMID 24576410
- GRIA2 (glutamate ionotropic receptor AMPA type subunit 2): ExTRI, NTNU curated; PMID 24576410
- GRIN1 (glutamate ionotropic receptor NMDA type subunit 1): ExTRI; PMID 23871830
- GRIN2A (glutamate ionotropic receptor NMDA type subunit 2A): ExTRI; PMID 23871830
- GRIN2B (glutamate ionotropic receptor NMDA type subunit 2B): ExTRI; PMID 23871830
- GRIN2C (glutamate ionotropic receptor NMDA type subunit 2C): ExTRI, NTNU curated; PMID 23871830
- KNTC1 (kinetochore associated 1): ExTRI; PMID 11438531, 15781457
- MMP2 (matrix metallopeptidase 2): ExTRI; PMID 19426551
- MYH13 (myosin heavy chain 13): ExTRI; PMID 15572681
- MYL2 (myosin light chain 2): ExTRI; PMID 8321243
- NTF3 (neurotrophin 3): ExTRI; PMID 17059557, 19555762
- PDE6B (phosphodiesterase 6B): TRRUST; PMID 11438531
- SCT (secretin): ExTRI; PMID 15816857
- SLC9A2 (solute carrier family 9 member A2): ExTRI; PMID 11287330
- SP1 (Sp1 transcription factor): ExTRI; PMID 11287330
- SP3 (Sp3 transcription factor): ExTRI; PMID 15816857, 18006846, 21958735
- SP4 (Sp4 transcription factor): ExTRI; PMID 10501656, 24219545, 7607696
- TSPO (translocator protein): ExTRI; PMID 21958735
- ZBTB10 (zinc finger and BTB domain containing 10): ExTRI; PMID 18006846
